Pathway figure: RBP-J acts as a master regulator that maintains the identity of the JG cell
Paper: Recombination Signal Binding Protein for Ig-κJ Region Regulates Juxtaglomerular Cell Phenotype by Activating the Myo-Endocrine Program and Suppressing Ectopic Gene Expression. Ruth M. Castellanos-Rivera, et al. J Am Soc Nephrol. 2015 Jan;26(1):67-80. PMC4279731, F7
Text mining of the figure suggests these Homo sapiens genes: NFATC4, SRF, CRIP1, MYOCD, SRI, KLF4, CNN1, SMTN, FCAMR, GATA6

Caption: RBP-J acts as a master regulator that maintains the identity of the JG cell. (A) RBP-J regulates a network of genes that confers the endocrine–contractile phenotype of the JG cell. Red bars located in the promoters of target genes represent RBP-J binding sites. Endocrine genes, such as renin and Akr1b7, and generation of renin granules are indicated on the left side of the diagram. Genes necessary to maintain the contractile phenotype are indicated on the right side. RBP-J regulates the SM genes directly through their promoter regions and indirectly by upregulating the expression of miR-145–5p and SRF. miR-145–5p positively regulates SRF, myocardin, and Nfatc4, and they act together to activate the expression of SM genes.SRF binds to CArG sites located in the SM genes. Given that SRF is an miR-145–5p target gene and has two RBP-J sites in its promoter, it is likely that both miR-145–5p and RBP-J regulate the transcriptional activity of SRF. In addition, miR-145–5p also promotes the expression of SM genes by repressing Klf4, a transcription factor that forms a complex with SRF to prevent transcriptional activity of SM genes.Crip1, another RBP-J predicted target gene, is an SM marker known to form a complex with GATA 6 and SRF to promote the contractile phenotype. We hypothesize that the canonical Notch signaling pathway is involved in maintaining the myo-endocrine phenotype of the JG cell. The ligand–Notch receptor interaction (yet to be identified) results in the release of the Notch intracellular domain (pink boxes), allowing its translocation to the nucleus, where it binds RBP-J to activate transcription. CaM, calmodulin; Cn, calcineurin; P, phosphate; Smtn, smoothelin. (B) RBP-J maintains the identity of the JG cells by not only activating genes characteristic of their myo-endocrine phenotype but also, preventing the undesirable ectopic expression of genes from other lineages.
